# Hereditary pancreatitis
KEGG disease H00933
Also called: Hereditary chronic pancreatitis
Category: Digestive system disease

Hereditary pancreatitis is a very rare form of chronic relapsing pancreatitis. Its inheritance mode is autosomal dominant with an incomplete penetrance (80%). Patients had recurrent pancreatitis with impairment of endocrine and exocrine pancreatic function, maldigestion, bile duct and duodenal obstruction, and rarely pancreatic cancer. The age of onset is early and differs from the cases of non-hereditary pancreatitis.

## Genes
PRSS1 (serine protease 1)
SPINK1 (serine peptidase inhibitor Kazal type 1)
CFTR (CF transmembrane conductance regulator)
PRSS2 (serine protease 2)
CTRC (chymotrypsin C)

## Pathways
Pancreatic secretion (hsa04972)
Protein digestion and absorption (hsa04974)

## Classification
Human diseases in ICD-11 classification > 13 Diseases of the digestive system > Diseases of pancreas > DC32  Chronic pancreatitis

## Cross-references
ICD-11: DC32.2
MeSH: C537262
OMIM: 167800

## References
Rebours V et al. An overview of hereditary pancreatitis. Dig Liver Dis 44:8-15 (2012) doi:10.1016/j.dld.2011.08.003
Rosendahl J et al. Hereditary chronic pancreatitis. Orphanet J Rare Dis 2:1 (2007) doi:10.1186/1750-1172-2-1
Naruse S et al. Is genetic analysis helpful for diagnosing chronic pancreatitis in its early stage? J Gastroenterol 42 Suppl 17:60-5 (2007) doi:10.1007/s00535-006-1934-7
Grigorescu M and Grigorescu MD. Genetic factors in pancreatitis. Rom J Gastroenterol 14:53-61 (2005)
Whitcomb DC et al. Hereditary pancreatitis is caused by a mutation in the cationic trypsinogen gene. Nat Genet 14:141-5 (1996) PMID:8841182 [PRSS1]
Witt H et al. Mutations in the gene encoding the serine protease inhibitor, Kazal type 1 are associated with chronic pancreatitis. Nat Genet 25:213-6 (2000) PMID:10835640 [SPINK1]
Sharer N et al. Mutations of the cystic fibrosis gene in patients with chronic pancreatitis. N Engl J Med 339:645-52 (1998) PMID:9725921 [CFTR]
Witt H et al. A degradation-sensitive anionic trypsinogen (PRSS2) variant protects against chronic pancreatitis. Nat Genet 38:668-73 (2006) PMID:16699518 [PRSS2]
Masson E et al. Association of rare chymotrypsinogen C (CTRC) gene variations in patients with idiopathic chronic pancreatitis. Hum Genet 123:83-91 (2008) PMID:18172691 [CTRC]
